Category: Tongue Neoplasms
Organism: Homo sapiens
Source: DisGeNet, disease

Members (8):
1. AQP3, CRYAB, HRAS, HSPB1, KRT14, PTGS2, SOD2, TYMS